Detrimental role of Formyl Peptide Receptor 1 (FPR1) in CVDs progression
Regulation of Inflammation and Oxidative Stress by Formyl Peptide Receptors in Cardiovascular Disease Progression. Valentina Maria Caso, et al. Life (Basel). 2021 Mar;11(3):243. PMC7998928, Figure 1

Detrimental role of Formyl Peptide Receptor 1 (FPR1) in CVDs progression. FPR1 contributes to CVDs progression by promoting the inflammatory state through the activation of MAPKs pathway, generation of reactive oxygen species and the release of pro-inflammatory cytokines.

Automatic matches of the figure's words to Homo sapiens gene names (unchecked): IL1B, IL6, FPR1
